EC 1.1.3.10: pyranose oxidase (BRENDA) (part 3 of 10)
Reaction: D-glucose + O2 = 2-dehydro-D-glucose + H2O2

Ki:
- 19 mM for formate (pH 6.5, 30°C); Trametes ochracea [Hallberg 2004]
- 250 mM for propionate (pH 6.5, 30°C); Trametes ochracea [Hallberg 2004]
- 3600 mM for valerate (pH 6.5, 30°C); Trametes ochracea [Hallberg 2004]
- 9.2 mM for acetate (pH 6.5, 30°C); Trametes ochracea [Hallberg 2004]

KM:
- D-mannose, glucosamine, beta-lactose, sucrose and D-maltose lack response signal, higher maltooligosaccharides good substrates for pyranose 2-oxidase-based biosensor; Trametes ochracea [Tasca 2007]
- Michaelis-Menten kinetics, overview; Trametes ochracea [Decamps 2012]
- kinetic parameters of the reaction measured (substrates D-glucose or 2-deoxy-D-glucose), pH 7.0; Trametes ochracea [Prongjit 2009]
- steady-state and pre-steady-state kinetics, and kinetic isotope effects, of oxidative half-reaction and overall reaction, overview; Trametes ochracea [Prongjit 2013]
- the steady-state kinetics of P2O can be classified as a ping pong bi-bi type, because the 2-keto-sugar product is released prior to the oxygen reaction, transient kinetics and isotope effects, overview; Trametes ochracea [Wongnate 2013]
- 0.0052 mM for 1,4-benzoquinone (mutant enzyme F454N, using D-galactose as cosubstrate, in 50 mM KH2PO4 buffer (pH 6.5), at 30°C); Trametes ochracea [Spadiut 2010a]
- 0.0071 mM for 1,4-benzoquinone (mutant enzyme F454P, using D-galactose as cosubstrate, in 50 mM KH2PO4 buffer (pH 6.5), at 30°C); Trametes ochracea [Spadiut 2010a]
- 0.0089 mM for 1,4-benzoquinone (mutant enzyme F454A/S455A/Y456A, using D-galactose as cosubstrate, in 50 mM KH2PO4 buffer (pH 6.5), at 30°C); Trametes ochracea [Spadiut 2010a]
- 0.01 mM for 1,4-benzoquinone (mutant enzyme Y456W, using D-galactose as cosubstrate, in 50 mM KH2PO4 buffer (pH 6.5), at 30°C); Trametes ochracea [Spadiut 2010a]
- 0.013 mM for 1,4-benzoquinone (mutant enzyme H450Q, using D-galactose as cosubstrate, in 50 mM KH2PO4 buffer (pH 6.5), at 30°C); Trametes ochracea [Spadiut 2010a]
- 0.015 mM for ferrocenium hexafluorophosphate (mutant enzyme F454A/S455A/Y456A, using D-galactose as cosubstrate, in 50 mM KH2PO4 buffer (pH 6.5), at 30°C); Trametes ochracea [Spadiut 2010a]
- 0.016 mM for ferrocenium hexafluorophosphate (mutant enzyme F454A/Y456A, using D-galactose as cosubstrate, in 50 mM KH2PO4 buffer (pH 6.5), at 30°C); Trametes ochracea [Spadiut 2010a]
- 0.018 mM for D-glucose (mutant enzyme L547R, with 1,4-benzoquinone as electron acceptor, at pH 6.5 and 30°C); Trametes ochracea [Brugger 2014]
- 0.023 mM for ferrocenium hexafluorophosphate (mutant enzyme F454P, using D-galactose as cosubstrate, in 50 mM KH2PO4 buffer (pH 6.5), at 30°C); Trametes ochracea [Spadiut 2010a]
- 0.025 mM for ferrocenium hexafluorophosphate (mutant enzyme F454N, using D-galactose as cosubstrate, in 50 mM KH2PO4 buffer (pH 6.5), at 30°C); Trametes ochracea [Spadiut 2010a]
- 0.027 mM for 1,4-benzoquinone (wild type enzyme, using D-galactose as cosubstrate, in 50 mM KH2PO4 buffer (pH 6.5), at 30°C); Trametes ochracea [Spadiut 2010a]
- 0.029 mM for 1,4-benzoquinone (mutant enzyme F454A/S455A/Y456A, using D-glucose as cosubstrate, in 50 mM KH2PO4 buffer (pH 6.5), at 30°C); Trametes ochracea [Spadiut 2010a]
- 0.029 mM for 1,4-benzoquinone (mutant enzyme F454A/Y456A, using D-glucose as cosubstrate, in 50 mM KH2PO4 buffer (pH 6.5), at 30°C); Trametes ochracea [Spadiut 2010a]
- 0.03 mM for O2 (wild type enzyme, using D-galactose as cosubstrate, in 50 mM sodium phosphate (pH 7.0), at 25°C); Trametes ochracea [Pitsawong 2010]
- 0.032 mM for 1,4-benzoquinone (L537W/E542R mutant, substrate 1,4-benzoquinone (D-galactose concentration constant, 100 mM), standard chromogenic ABTS assay (azino-bis-(3-ethylbenzthiazolin-6-sulfonic acid), horse-radish peroxidase, measuring absorbtion at 420 nm), pH 6.5, 30°C); Trametes ochracea [Spadiut 2009b]
- 0.033 mM for 1,4-benzoquinone (using D-glucose as cosubstrate, at 30°C, pH 6.5); Lyophyllum shimeji [Salaheddin 2010]
- 0.036 mM for 1,4-benzoquinone (L537W mutant, substrate 1,4-benzoquinone (D-galactose concentration constant, 100 mM), standard chromogenic ABTS assay (azino-bis-(3-ethylbenzthiazolin-6-sulfonic acid), horse-radish peroxidase, measuring absorbtion at 420 nm), pH 6.5, 30°C); Trametes ochracea [Spadiut 2009b]
- 0.037 mM for 1,4-benzoquinone (L537G/E542R mutant, substrate 1,4-benzoquinone (D-galactose concentration constant, 100 mM), standard chromogenic ABTS assay (azino-bis-(3-ethylbenzthiazolin-6-sulfonic acid), horse-radish peroxidase, measuring absorbtion at 420 nm), pH 6.5, 30°C); Trametes ochracea [Spadiut 2009b]
- 0.038 mM for 1,4-benzoquinone (L537W/E542K mutant, substrate 1,4-benzoquinone (D-galactose concentration constant, 100 mM), standard chromogenic ABTS assay (azino-bis-(3-ethylbenzthiazolin-6-sulfonic acid), horse-radish peroxidase, measuring absorbtion at 420 nm), pH 6.5, 30°C); Trametes ochracea [Spadiut 2009b]
- 0.04 mM for 1,4-benzoquinone (E542R mutant, substrate 1,4-benzoquinone (D-galactose concentration constant, 100 mM), standard chromogenic ABTS assay (azino-bis-(3-ethylbenzthiazolin-6-sulfonic acid), horse-radish peroxidase, measuring absorbtion at 420 nm), pH 6.5, 30°C); Trametes ochracea [Spadiut 2009b]
- 0.04 mM for 1,4-benzoquinone (L537G/E542K mutant, substrate 1,4-benzoquinone (D-galactose concentration constant, 100 mM), standard chromogenic ABTS assay (azino-bis-(3-ethylbenzthiazolin-6-sulfonic acid), horse-radish peroxidase, measuring absorbtion at 420 nm), pH 6.5, 30°C); Trametes ochracea [Spadiut 2009b]
- 0.04 mM for O2 (pH 5.5, substrate oxygen limited (D-glucose excess), measuring oxygen consumption (computer-interfaced Oxy-32 oxygen-monitoring system), 30°C); Trametes ochracea [Rungsrisuriyachai 2009]
- 0.04 mM for O2 (pH 8.5, substrate D-glucose limited (oxygen excess), measuring oxygen consumption (computer-interfaced Oxy-32 oxygen-monitoring system), 30°C); Trametes ochracea [Rungsrisuriyachai 2009]
- 0.041 mM for ferrocenium hexafluorophosphate (mutant enzyme Y456W, using D-galactose as cosubstrate, in 50 mM KH2PO4 buffer (pH 6.5), at 30°C); Trametes ochracea [Spadiut 2010a]
- 0.042 mM for 1,4-benzoquinone (substrate 1,4-benzoquinone (constant D-glucose concentration, 20 mM), activity determined spectrophotometrically at 420 nm by measuring formation of H2O2 with a horse-radish peroxidase-coupled assay using 2,2'-azinobis(3-ethylbenzthiazolinesulfonic acid) as the chromogen, 30°C, pH 4.5); Phanerodontia chrysosporium [Pisanelli 2009]
- 0.042 mM for D-glucose (mutant enzyme L545C, with 1,4-benzoquinone as electron acceptor, at pH 6.5 and 30°C); Trametes ochracea [Brugger 2014]
- 0.043 mM for 1,4-benzoquinone (V546C/T169G mutant, substrate 1,4-benzoquinone (constant D-glucose concentration, 100 mM), activity determined spectrophotometrically at 420 nm by measuring formation of H2O2 with a horse-radish peroxidase-coupled assay using 2,2'-azinobis(3-ethylbenzthiazolinesulfonic acid) as the chromogen, 30°C, pH 6.5); Trametes ochracea [Spadiut 2009c]
- 0.046 mM for D-glucose (mutant enzyme L545C, with O2 as electron acceptor, at pH 6.5 and 30°C); Trametes ochracea [Brugger 2014]
- 0.048 mM for 1,4-benzoquinone (L537G mutant, substrate 1,4-benzoquinone (D-galactose concentration constant, 100 mM), standard chromogenic ABTS assay (azino-bis-(3-ethylbenzthiazolin-6-sulfonic acid), horse-radish peroxidase, measuring absorbtion at 420 nm), pH 6.5, 30°C); Trametes ochracea [Spadiut 2009b]
- 0.049 mM for 1,4-benzoquinone (E542K mutant, substrate 1,4-benzoquinone (D-galactose concentration constant, 100 mM), standard chromogenic ABTS assay (azino-bis-(3-ethylbenzthiazolin-6-sulfonic acid), horse-radish peroxidase, measuring absorbtion at 420 nm), pH 6.5, 30°C); Trametes ochracea [Spadiut 2009b]
- 0.049 mM for ferrocenium hexafluorophosphate (mutant enzyme H450Q, using D-galactose as cosubstrate, in 50 mM KH2PO4 buffer (pH 6.5), at 30°C); Trametes ochracea [Spadiut 2010a]
- 0.051 mM for 2,6-dichloroindophenol (substrate 2,6-dichloroindophenol (constant D-glucose concentration, 20 mM), activity determined spectrophotometrically at 420 nm by measuring formation of H2O2 with a horse-radish peroxidase-coupled assay using 2,2'-azinobis(3-ethylbenzthiazolinesulfonic acid) as the chromogen, 30°C, pH 6.5); Phanerodontia chrysosporium [Pisanelli 2009]
- 0.052 mM for 1,4-benzoquinone (mutant enzyme F454N, using D-glucose as cosubstrate, in 50 mM KH2PO4 buffer (pH 6.5), at 30°C); Trametes ochracea [Spadiut 2010a]
- 0.054 mM for ferricenium ion (L537G/E542R mutant, substrate ferricenium ion (D-galactose concentration constant, 100 mM), standard chromogenic ABTS assay (azino-bis-(3-ethylbenzthiazolin-6-sulfonic acid), horse-radish peroxidase, measuring absorbtion at 420 nm), pH 6.5, 30°C); Trametes ochracea [Spadiut 2009b]
- 0.054 mM for ferricenium ion (mutant enzyme L537G/E542R, at pH 6.5 and 30°C); Trametes ochracea [Spadiut 2009b]
- 0.057 mM for D-glucose (mutant enzyme Q448H, with 1,4-benzoquinone as electron acceptor, at pH 6.5 and 30°C); Trametes ochracea [Brugger 2014]
- 0.063 mM for ferricenium ion (L537W mutant, substrate ferricenium ion (D-galactose concentration constant, 100 mM), standard chromogenic ABTS assay (azino-bis-(3-ethylbenzthiazolin-6-sulfonic acid), horse-radish peroxidase, measuring absorbtion at 420 nm), pH 6.5, 30°C); Trametes ochracea [Spadiut 2009b]
- 0.063 mM for ferricenium ion (mutant enzyme L537W, at pH 6.5 and °C); Trametes ochracea [Spadiut 2009b]
- 0.065 mM for 1,4-benzoquinone (wild-type, substrate 1,4-benzoquinone (D-galactose concentration constant, 100 mM), standard chromogenic ABTS assay (azino-bis-(3-ethylbenzthiazolin-6-sulfonic acid), horse-radish peroxidase, measuring absorbtion at 420 nm), pH 6.5, 30°C); Trametes ochracea [Spadiut 2009b]
- 0.065 mM for 2,6-dichlorophenolindophenol (at pH 6.5 and 30°C); Trametes ochracea [Leitner 2001]
- 0.065 mM for 2,6-dichlorophenolindophenol (pH 6.5, substrate: D-glucose); Trametes ochracea [Leitner 2001]
- 0.068 mM for ferricenium ion (E542K mutant, substrate ferricenium ion (D-galactose concentration constant, 100 mM), standard chromogenic ABTS assay (azino-bis-(3-ethylbenzthiazolin-6-sulfonic acid), horse-radish peroxidase, measuring absorbtion at 420 nm), pH 6.5, 30°C); Trametes ochracea [Spadiut 2009b]
- 0.068 mM for ferricenium ion (mutant enzyme E542K, at pH 6.5 and 30°C); Trametes ochracea [Spadiut 2009b]
- 0.07 mM for 2,2'-azinobis(3-ethylbenzthiazolinesulfonic acid) cation radical (pH 6.5, substrate: D-glucose); Trametes ochracea [Leitner 2001]
- 0.07 mM for ferricenium ion (wild type enzyme, at pH 6.5 and 30°C); Trametes ochracea [Spadiut 2009b]
- 0.07 mM for ferricenium ion (wild-type, substrate ferricenium ion (D-galactose concentration constant, 100 mM), standard chromogenic ABTS assay (azino-bis-(3-ethylbenzthiazolin-6-sulfonic acid), horse-radish peroxidase, measuring absorbtion at 420 nm), pH 6.5, 30°C); Trametes ochracea [Spadiut 2009b]
- 0.07 mM for O2 (mutant enzyme T169S, using D-galactose as cosubstrate, in 50 mM sodium phosphate (pH 7.0), at 25°C); Trametes ochracea [Pitsawong 2010]
- 0.072 mM for 1,4-benzoquinone (V546C/T169G/L537W mutant, substrate 1,4-benzoquinone (constant D-glucose concentration, 100 mM), activity determined spectrophotometrically at 420 nm by measuring formation of H2O2 with a horse-radish peroxidase-coupled assay using 2,2'-azinobis(3-ethylbenzthiazolinesulfonic acid) as the chromogen, 30°C, pH 6.5); Trametes ochracea [Spadiut 2009c]
- 0.072 mM for 1,4-benzoquinone (mutant enzyme F454P, using D-glucose as cosubstrate, in 50 mM KH2PO4 buffer (pH 6.5), at 30°C); Trametes ochracea [Spadiut 2010a]
- 0.072 mM for 1,4-benzoquinone (mutant enzyme Y456W, using D-glucose as cosubstrate, in 50 mM KH2PO4 buffer (pH 6.5), at 30°C); Trametes ochracea [Spadiut 2010a]
- 0.072 mM for ferricenium ion (L537G/E542K mutant, substrate ferricenium ion (D-galactose concentration constant, 100 mM), standard chromogenic ABTS assay (azino-bis-(3-ethylbenzthiazolin-6-sulfonic acid), horse-radish peroxidase, measuring absorbtion at 420 nm), pH 6.5, 30°C); Trametes ochracea [Spadiut 2009b]
- 0.072 mM for ferricenium ion (mutant enzyme L537G/E542K, at pH 6.5 and 30°C); Trametes ochracea [Spadiut 2009b]
- 0.074 mM for ferricenium ion (L537W/E542R mutant, substrate ferricenium ion (D-galactose concentration constant, 100 mM), standard chromogenic ABTS assay (azino-bis-(3-ethylbenzthiazolin-6-sulfonic acid), horse-radish peroxidase, measuring absorbtion at 420 nm), pH 6.5, 30°C); Trametes ochracea [Spadiut 2009b]
- 0.074 mM for ferricenium ion (mutant enzyme L537W/E542R, at pH 6.5 and 30°C); Trametes ochracea [Spadiut 2009b]
- 0.078 mM for 1,4-benzoquinone (mutant enzyme F454A/Y456A, using D-galactose as cosubstrate, in 50 mM KH2PO4 buffer (pH 6.5), at 30°C); Trametes ochracea [Spadiut 2010a]
- 0.082 mM for D-glucose (mutant enzyme Q448H, with O2 as electron acceptor, at pH 6.5 and 30°C); Trametes ochracea [Brugger 2014]
- 0.0832 mM for oxygen; Phanerodontia chrysosporium [Artolozaga 1997]
- 0.086 mM for ferricenium ion (L537G mutant, substrate ferricenium ion (D-galactose concentration constant, 100 mM), standard chromogenic ABTS assay (azino-bis-(3-ethylbenzthiazolin-6-sulfonic acid), horse-radish peroxidase, measuring absorbtion at 420 nm), pH 6.5, 30°C); Trametes ochracea [Spadiut 2009b]
- 0.086 mM for ferricenium ion (mutant enzyme L537G, at pH 6.5 and 30°C); Trametes ochracea [Spadiut 2009b]
- 0.088 mM for tetrachloro-1,4-benzoquinone (pH 6.5, substrate: D-glucose); Trametes ochracea [Leitner 2001]
- 0.09 mM for 2,2'-azinobis(3-ethylbenzthiazolinesulfonic acid) cation radical (substrate 2,2'-azinobis(3-ethylbenzthiazolinesulfonic acid) cation radical (constant D-glucose concentration, 20 mM), activity determined spectrophotometrically at 420 nm by measuring formation of H2O2 with a horse-radish peroxidase-coupled assay using 2,2'-azinobis(3-ethylbenzthiazolinesulfonic acid) as the chromogen, 30°C, pH 6.5); Phanerodontia chrysosporium [Pisanelli 2009]
- 0.09 mM for ferricenium ion (L537W/E542K mutant, substrate ferricenium ion (D-galactose concentration constant, 100 mM), standard chromogenic ABTS assay (azino-bis-(3-ethylbenzthiazolin-6-sulfonic acid), horse-radish peroxidase, measuring absorbtion at 420 nm), pH 6.5, 30°C); Trametes ochracea [Spadiut 2009b]
- 0.09 mM for ferricenium ion (mutant enzyme L537W/E542K, at pH 6.5 and 30°C); Trametes ochracea [Spadiut 2009b]
- 0.09 mM for O2 (wild type enzyme, using D-glucose as cosubstrate, in 50 mM sodium phosphate (pH 7.0), at 4°C); Trametes ochracea [Pitsawong 2010]
- 0.09 mM for oxygen (pH 6.5, substrate: D-glucose); Trametes ochracea [Leitner 2001]
- 0.09 mM for tetrabromo-1,4-benzoquinone (at pH 6.5 and 30°C); Trametes ochracea [Leitner 2001]
- 0.09 mM for tetrabromo-1,4-benzoquinone (pH 6.5, substrate: D-glucose); Trametes ochracea [Leitner 2001]
- 0.092 mM for D-glucose (mutant enzyme T166R, with O2 as electron acceptor, at pH 6.5 and 30°C); Trametes ochracea [Brugger 2014]
- 0.092 mM for ferricenium hexafluorophosphate (V546C/T169G/L537W mutant, substrate ferricenium hexafluorophosphate (constant D-glucose concentration, 100 mM), activity determined spectrophotometrically at 420 nm by measuring formation of H2O2 with a horse-radish peroxidase-coupled assay using 2,2'-azinobis(3-ethylbenzthiazolinesulfonic acid) as the chromogen, 30°C, pH 6.5); Trametes ochracea [Spadiut 2009c]
- 0.092 mM for ferricenium hexafluorophosphate (mutant enzyme V546C/T169G/L537W, at pH 6.5 and 30°C); Trametes ochracea [Spadiut 2009c]
- 0.093 mM for D-galactose (T169G/E542K/V546C, mutant, 30°C, substrate D-galactose (1,4-benzoquinone saturated), pH 6.5, standard 2,2'-azinobis(3-ethylbenzthiazolinesulfonic acid) assay); Trametes ochracea [Spadiut 2009a]
- 0.094 mM for 2,6-dichlorophenolindophenol (at pH 4.5 and 30°C); Trametes ochracea [Leitner 2001]
- 0.094 mM for 2,6-dichlorophenolindophenol (pH 4.5, substrate: D-glucose); Trametes ochracea [Leitner 2001]
- 0.1 mM for ferrocenium hexafluorophosphate (wild type enzyme, using D-galactose as cosubstrate, in 50 mM KH2PO4 buffer (pH 6.5), at 30°C); Trametes ochracea [Spadiut 2010a]
- 0.1 mM for O2 (pH 6.5, substrate oxygen limited (D-glucose excess), measuring oxygen consumption (computer-interfaced Oxy-32 oxygen-monitoring system), 30°C); Trametes ochracea [Rungsrisuriyachai 2009]
- 0.1 mM for O2 (pH 7.5, substrate oxygen limited (D-glucose excess), measuring oxygen consumption (computer-interfaced Oxy-32 oxygen-monitoring system), 30°C); Trametes ochracea [Rungsrisuriyachai 2009]
- 0.11 mM for 1,4-benzoquinone (substrate 1,4-benzoquinone (constant D-glucose concentration, 20 mM), activity determined spectrophotometrically at 420 nm by measuring formation of H2O2 with a horse-radish peroxidase-coupled assay using 2,2'-azinobis(3-ethylbenzthiazolinesulfonic acid) as the chromogen, 30°C, pH 6.5); Phanerodontia chrysosporium [Pisanelli 2009]
- 0.11 mM for 2-methyl-1,4-benzoquinone (pH 6.5, 30°C, recombinant enzyme); Aspergillus nidulans [Pisanelli 2012]
- 0.11 mM for O2 (soluble enzyme, 500 mM glucose used as electron acceptor, pH 5.0); Trametes ochracea [Sukyai 2008]
- 0.12 mM for 1,4-benzoquinone (with D-glucose as cosubstrate, at pH 6.5 and 37°C); Pseudarthrobacter siccitolerans [Mendesa 2016]
- 0.12 mM for D-glucose (mutant enzyme L545C, with ferrocenium ion as electron acceptor, at pH 6.5 and 30°C); Trametes ochracea [Brugger 2014]
- 0.13 mM for 1,4-benzoquinone (L537W mutant, substrate 1,4-benzoquinone (D-glucose concentration constant, 100 mM), standard chromogenic ABTS assay (azino-bis-(3-ethylbenzthiazolin-6-sulfonic acid), horse-radish peroxidase, measuring absorbtion at 420 nm), pH 6.5, 30°C); Trametes ochracea [Spadiut 2009b]
- 0.13 mM for D-glucose (wild type enzyme, with O2 as electron acceptor, at pH 6.5 and 30°C); Trametes ochracea [Brugger 2014]
- 0.132 mM for O2 (glucose concentration constant, pH 7.0, calculated with kinetic equation); Trametes ochracea [Prongjit 2009]
- 0.136 mM for 1,4-benzoquinone (E542R mutant, substrate 1,4-benzoquinone (D-glucose concentration constant, 100 mM), standard chromogenic ABTS assay (azino-bis-(3-ethylbenzthiazolin-6-sulfonic acid), horse-radish peroxidase, measuring absorbtion at 420 nm), pH 6.5, 30°C); Trametes ochracea [Spadiut 2009b]
- 0.137 mM for 1,4-benzoquinone (L537W/E542R mutant, substrate 1,4-benzoquinone (D-glucose concentration constant, 100 mM), standard chromogenic ABTS assay (azino-bis-(3-ethylbenzthiazolin-6-sulfonic acid), horse-radish peroxidase, measuring absorbtion at 420 nm), pH 6.5, 30°C); Trametes ochracea [Spadiut 2009b]
- 0.14 mM for 1,4-benzoquinone (L537W/E542K mutant, substrate 1,4-benzoquinone (D-glucose concentration constant, 100 mM), standard chromogenic ABTS assay (azino-bis-(3-ethylbenzthiazolin-6-sulfonic acid), horse-radish peroxidase, measuring absorbtion at 420 nm), pH 6.5, 30°C); Trametes ochracea [Spadiut 2009b]
- 0.14 mM for 1,4-benzoquinone (wild type enzyme, using D-glucose as cosubstrate, in 50 mM KH2PO4 buffer (pH 6.5), at 30°C); Trametes ochracea [Spadiut 2010a]
- 0.14 mM for D-glucose (mutant enzyme N593C, with 1,4-benzoquinone as electron acceptor, at pH 6.5 and 30°C); Trametes ochracea [Brugger 2014]
- 0.14 mM for D-glucose (mutant enzyme T166R, with 1,4-benzoquinone as electron acceptor, at pH 6.5 and 30°C); Trametes ochracea [Brugger 2014]
- 0.14 mM for ferrocenium hexafluorophosphate (mutant enzyme F454P, using D-glucose as cosubstrate, in 50 mM KH2PO4 buffer (pH 6.5), at 30°C); Trametes ochracea [Spadiut 2010a]
- 0.15 mM for 1,4-benzoquinone (L537G/E542K mutant, substrate 1,4-benzoquinone (D-glucose concentration constant, 100 mM), standard chromogenic ABTS assay (azino-bis-(3-ethylbenzthiazolin-6-sulfonic acid), horse-radish peroxidase, measuring absorbtion at 420 nm), pH 6.5, 30°C); Trametes ochracea [Spadiut 2009b]
- 0.15 mM for 1,4-benzoquinone (pH 6.5, 30°C, recombinant enzyme); Aspergillus nidulans [Pisanelli 2012]
- 0.15 mM for ferricenium hexafluorophosphate (V546C/E542K mutant, substrate ferricenium hexafluorophosphate (constant D-galactose concentration, 100 mM), activity determined spectrophotometrically at 420 nm by measuring formation of H2O2 with a horse-radish peroxidase-coupled assay using 2,2'-azinobis(3-ethylbenzthiazolinesulfonic acid) as the chromogen, 30°C, pH 6.5); Trametes ochracea [Spadiut 2009c]
- 0.15 mM for ferricenium hexafluorophosphate (mutant enzyme V546C/E542K, at pH 6.5 and 30°C); Trametes ochracea [Spadiut 2009c]
- 0.15 mM for ferrocenium hexafluorophosphate (mutant enzyme F454A/Y456A, using D-glucose as cosubstrate, in 50 mM KH2PO4 buffer (pH 6.5), at 30°C); Trametes ochracea [Spadiut 2010a]
- 0.155 mM for 1,4-benzoquinone (L537G/E542R mutant, substrate 1,4-benzoquinone (D-glucose concentration constant, 100 mM), standard chromogenic ABTS assay (azino-bis-(3-ethylbenzthiazolin-6-sulfonic acid), horse-radish peroxidase, measuring absorbtion at 420 nm), pH 6.5, 30°C); Trametes ochracea [Spadiut 2009b]
- 0.176 mM for 1,4-benzoquinone (L537G mutant, substrate 1,4-benzoquinone (D-glucose concentration constant, 100 mM), standard chromogenic ABTS assay (azino-bis-(3-ethylbenzthiazolin-6-sulfonic acid), horse-radish peroxidase, measuring absorbtion at 420 nm), pH 6.5, 30°C); Trametes ochracea [Spadiut 2009b]
- 0.18 mM for D-glucose (mutant enzyme N593C, with 2,6-dichlorophenolindophenol as electron acceptor, at pH 6.5 and 30°C); Trametes ochracea [Brugger 2014]
- 0.182 mM for 1,4-benzoquinone (E542K mutant, substrate 1,4-benzoquinone (D-glucose concentration constant, 100 mM), standard chromogenic ABTS assay (azino-bis-(3-ethylbenzthiazolin-6-sulfonic acid), horse-radish peroxidase, measuring absorbtion at 420 nm), pH 6.5, 30°C); Trametes ochracea [Spadiut 2009b]
- 0.183 mM for ferricenium ion (E542R mutant, substrate ferricenium ion (D-galactose concentration constant, 100 mM), standard chromogenic ABTS assay (azino-bis-(3-ethylbenzthiazolin-6-sulfonic acid), horse-radish peroxidase, measuring absorbtion at 420 nm), pH 6.5, 30°C); Trametes ochracea [Spadiut 2009b]
- 0.183 mM for ferricenium ion (mutant enzyme E542R, at pH 6.5 and 30°C); Trametes ochracea [Spadiut 2009b]
- 0.187 mM for 2,6-dichloroindophenol (using D-glucose as cosubstrate, at 30°C, pH 6.5); Lyophyllum shimeji [Salaheddin 2010]
- 0.187 mM for ferrocenium ion (using D-glucose as cosubstrate, at 30°C, pH 6.5); Lyophyllum shimeji [Salaheddin 2010]
- 0.19 mM for D-galactose (T169G/E542K/V546C, mutant, 50°C, substrate D-galactose (1,4-benzoquinone saturated), pH 6.5, standard 2,2'-azinobis(3-ethylbenzthiazolinesulfonic acid) assay); Trametes ochracea [Spadiut 2009a]
- 0.2 mM for O2 (mutant enzyme T169A, using D-glucose as cosubstrate, in 50 mM sodium phosphate (pH 7.0), at 4°C); Trametes ochracea [Pitsawong 2010]
- 0.2 mM for O2 (pH 7.5, substrate D-glucose limited (oxygen excess), measuring oxygen consumption (computer-interfaced Oxy-32 oxygen-monitoring system), 30°C); Trametes ochracea [Rungsrisuriyachai 2009]
- 0.21 mM for 2-methoxy-1,4-benzoquinone (substrate 2-methoxy-1,4-benzoquinone (constant D-glucose concentration, 20 mM), activity determined spectrophotometrically at 420 nm by measuring formation of H2O2 with a horse-radish peroxidase-coupled assay using 2,2'-azinobis(3-ethylbenzthiazolinesulfonic acid) as the chromogen, 30°C, pH 6.5); Phanerodontia chrysosporium [Pisanelli 2009]
- 0.22 mM for D-glucose (T169G/E542K/V546C, mutant, 30°C, substrate D-glucose (1,4-benzoquinone saturated), pH 6.5, standard 2,2'-azinobis(3-ethylbenzthiazolinesulfonic acid) assay); Trametes ochracea [Spadiut 2009a]
- 0.22 mM for ferricenium hexafluorophosphate (V546C/T169G/L537W mutant, substrate ferricenium hexafluorophosphate (constant D-galactose concentration, 100 mM), activity determined spectrophotometrically at 420 nm by measuring formation of H2O2 with a horse-radish peroxidase-coupled assay using 2,2'-azinobis(3-ethylbenzthiazolinesulfonic acid) as the chromogen, 30°C, pH 6.5); Trametes ochracea [Spadiut 2009c]
- 0.22 mM for ferricenium hexafluorophosphate (mutant enzyme V546C/T169G/L537W, at pH 6.5 and 30°C); Trametes ochracea [Spadiut 2009c]
- 0.22 mM for O2 (D-glucose concentration constant, pH 7.0, absorbance at 420 nm resulting from the oxidation of diammonium-2,2'-azinobis-(3-ethylbenzthiazolin-6-sulfonic acid) by H2O2); Trametes ochracea [Prongjit 2009]
- 0.22 mM for tetrafluoro-1,4-benzoquinone (pH 6.5, substrate: D-glucose); Trametes ochracea [Leitner 2001]
- 0.23 mM for D-galactose (wild-type, mutant, 50°C, substrate D-galactose (1,4-benzoquinone saturated), pH 6.5, standard 2,2'-azinobis(3-ethylbenzthiazolinesulfonic acid) assay); Trametes ochracea [Spadiut 2009a]
- 0.23 mM for D-glucose (mutant enzyme L547R, with ferrocenium ion as electron acceptor, at pH 6.5 and 30°C); Trametes ochracea [Brugger 2014]
- 0.24 mM for 1,4-benzoquinone (mutant enzyme H450Q, using D-glucose as cosubstrate, in 50 mM KH2PO4 buffer (pH 6.5), at 30°C); Trametes ochracea [Spadiut 2010a]
- 0.24 mM for D-glucose (mutant enzyme Q448H, with 2,6-dichlorophenolindophenol as electron acceptor, at pH 6.5 and 30°C); Trametes ochracea [Brugger 2014]
- 0.24 mM for D-glucose (wild type enzyme, with 1,4-benzoquinone as electron acceptor, at pH 6.5 and 30°C); Trametes ochracea [Brugger 2014]
- 0.24 mM for ferrocenium hexafluorophosphate (mutant enzyme Y456W, using D-glucose as cosubstrate, in 50 mM KH2PO4 buffer (pH 6.5), at 30°C); Trametes ochracea [Spadiut 2010a]
- 0.241 mM for 1,4-benzoquinone (wild-type, substrate 1,4-benzoquinone (D-glucose concentration constant, 100 mM), standard chromogenic ABTS assay (azino-bis-(3-ethylbenzthiazolin-6-sulfonic acid), horse-radish peroxidase, measuring absorbtion at 420 nm), pH 6.5, 30°C); Trametes ochracea [Spadiut 2009b]
- 0.25 mM for D-galactose (wild-type, mutant, 30°C, substrate D-galactose (1,4-benzoquinone saturated), pH 6.5, standard 2,2'-azinobis(3-ethylbenzthiazolinesulfonic acid) assay); Trametes ochracea [Spadiut 2009a]
- 0.25 mM for D-glucose (wild type enzyme, with ferrocenium ion as electron acceptor, at pH 6.5 and 30°C); Trametes ochracea [Brugger 2014]
- 0.253 mM for ferricenium ion (L537W mutant, substrate ferricenium ion (D-glucose concentration constant, 100 mM), standard chromogenic ABTS assay (azino-bis-(3-ethylbenzthiazolin-6-sulfonic acid), horse-radish peroxidase, measuring absorbtion at 420 nm), pH 6.5, 30°C); Trametes ochracea [Spadiut 2009b]
- 0.253 mM for ferricenium ion (mutant enzyme L537W, at pH 6.5 and 30°C); Trametes ochracea [Spadiut 2009b]
- 0.254 mM for ferricenium ion (wild type enzyme, at pH 6.5 and 30°C); Trametes ochracea [Spadiut 2009b]
- 0.254 mM for ferricenium ion (wild-type, substrate ferricenium ion (D-glucose concentration constant, 100 mM), standard chromogenic ABTS assay (azino-bis-(3-ethylbenzthiazolin-6-sulfonic acid), horse-radish peroxidase, measuring absorbtion at 420 nm), pH 6.5, 30°C); Trametes ochracea [Spadiut 2009b]
- 0.28 mM for 1,4-benzoquinone (V546C/T169G mutant, substrate 1,4-benzoquinone (constant D-galactose concentration, 100 mM), activity determined spectrophotometrically at 420 nm by measuring formation of H2O2 with a horse-radish peroxidase-coupled assay using 2,2'-azinobis(3-ethylbenzthiazolinesulfonic acid) as the chromogen, 30°C, pH 6.5); Trametes ochracea [Spadiut 2009c]
- 0.28 mM for ferrocenium hexafluorophosphate (mutant enzyme F454A/S455A/Y456A, using D-glucose as cosubstrate, in 50 mM KH2PO4 buffer (pH 6.5), at 30°C); Trametes ochracea [Spadiut 2010a]
- 0.281 mM for ferricenium ion (L537W/E542R mutant, substrate ferricenium ion (D-glucose concentration constant, 100 mM), standard chromogenic ABTS assay (azino-bis-(3-ethylbenzthiazolin-6-sulfonic acid), horse-radish peroxidase, measuring absorbtion at 420 nm), pH 6.5, 30°C); Trametes ochracea [Spadiut 2009b]
- 0.281 mM for ferricenium ion (mutant enzyme L537W/E542R, at pH 6.5 and 30°C); Trametes ochracea [Spadiut 2009b]
- 0.289 mM for ferricenium ion (L537G mutant, substrate ferricenium ion (D-glucose concentration constant, 100 mM), standard chromogenic ABTS assay (azino-bis-(3-ethylbenzthiazolin-6-sulfonic acid), horse-radish peroxidase, measuring absorbtion at 420 nm), pH 6.5, 30°C); Trametes ochracea [Spadiut 2009b]
- 0.289 mM for ferricenium ion (mutant enzyme L537G, at pH 6.5 and 30°C); Trametes ochracea [Spadiut 2009b]
- 0.29 mM for ferricenium hexafluorophosphate (substrate ferricenium hexafluorophosphate (constant D-glucose concentration, 20 mM), activity determined spectrophotometrically at 420 nm by measuring formation of H2O2 with a horse-radish peroxidase-coupled assay using 2,2'-azinobis(3-ethylbenzthiazolinesulfonic acid) as the chromogen, 30°C, pH 8.0); Phanerodontia chrysosporium [Pisanelli 2009]
- 0.29 mM for ferricenium ion (E542K mutant, substrate ferricenium ion (D-glucose concentration constant, 100 mM), standard chromogenic ABTS assay (azino-bis-(3-ethylbenzthiazolin-6-sulfonic acid), horse-radish peroxidase, measuring absorbtion at 420 nm), pH 6.5, 30°C); Trametes ochracea [Spadiut 2009b]
- 0.29 mM for ferricenium ion (mutant enzyme E542K, at pH 6.5 and 30°C); Trametes ochracea [Spadiut 2009b]
- 0.296 mM for ferricenium ion (L537G/E542K mutant, substrate ferricenium ion (D-glucose concentration constant, 100 mM), standard chromogenic ABTS assay (azino-bis-(3-ethylbenzthiazolin-6-sulfonic acid), horse-radish peroxidase, measuring absorbtion at 420 nm), pH 6.5, 30°C); Trametes ochracea [Spadiut 2009b]
- 0.296 mM for ferricenium ion (mutant enzyme L537G/E542K, at pH 6.5 and 30°C); Trametes ochracea [Spadiut 2009b]
- 0.3 mM for 1,4-benzoquinone (pH 4.5, substrate: D-glucose); Trametes ochracea [Leitner 2001]
- 0.3 mM for 1,4-benzoquinone (soluble enzyme, 500 mM glucose used as electron acceptor, pH 5.0); Trametes ochracea [Sukyai 2008]
- 0.3 mM for O2 (pH 5.5, substrate D-glucose limited (oxygen excess), measuring oxygen consumption (computer-interfaced Oxy-32 oxygen-monitoring system), 30°C); Trametes ochracea [Rungsrisuriyachai 2009]
- 0.31 mM for 1,4-benzoquinone (pH 6.5, substrate: D-glucose); Trametes ochracea [Leitner 2001]
- 0.31 mM for 2-chloro-1,4-benzoquinone (substrate 2-chloro-1,4-benzoquinone (constant D-glucose concentration, 20 mM), activity determined spectrophotometrically at 420 nm by measuring formation of H2O2 with a horse-radish peroxidase-coupled assay using 2,2'-azinobis(3-ethylbenzthiazolinesulfonic acid) as the chromogen, 30°C, pH 6.5); Phanerodontia chrysosporium [Pisanelli 2009]
- 0.31 mM for D-glucose (T169G/E542K/V546C, mutant, 50°C, substrate D-glucose (1,4-benzoquinone saturated), pH 6.5, standard 2,2'-azinobis(3-ethylbenzthiazolinesulfonic acid) assay); Trametes ochracea [Spadiut 2009a]
- 0.31 mM for ferricenium hexafluorophosphate (V546C/T169G mutant, substrate ferricenium hexafluorophosphate (constant D-galactose concentration, 100 mM), activity determined spectrophotometrically at 420 nm by measuring formation of H2O2 with a horse-radish peroxidase-coupled assay using 2,2'-azinobis(3-ethylbenzthiazolinesulfonic acid) as the chromogen, 30°C, pH 6.5); Trametes ochracea [Spadiut 2009c]
- 0.31 mM for ferricenium hexafluorophosphate (mutant enzyme V546C/T169G, at pH 6.5 and 30°C); Trametes ochracea [Spadiut 2009c]
- 0.314 mM for D-glucose (at 30°C, pH 6.5); Lyophyllum shimeji [Salaheddin 2010]
- 0.319 mM for ferricenium ion (E542R mutant, substrate ferricenium ion (D-glucose concentration constant, 100 mM), standard chromogenic ABTS assay (azino-bis-(3-ethylbenzthiazolin-6-sulfonic acid), horse-radish peroxidase, measuring absorbtion at 420 nm), pH 6.5, 30°C); Trametes ochracea [Spadiut 2009b]
- 0.319 mM for ferricenium ion (mutant enzyme E542R, at pH 6.5 and 30°C); Trametes ochracea [Spadiut 2009b]
- 0.32 mM for 1,4-benzoquinone (pH 6.5, 30°C, recombinant enzyme); Aspergillus oryzae [Pisanelli 2012]
- 0.32 mM for D-glucose (wild-type protein, 0.1 M ethanolamine buffer at pH 10.5); Trametes ochracea [Tasca 2007]
- 0.327 mM for D-glucose (T169N, mutant, substrate D-glucose, 2,2'-azinobis(3-ethylbenzthiazoline-6-sulfonic acid)-peroxidase assay); Trametes ochracea [Salaheddin 2009]
- 0.328 mM for ferricenium ion (L537G/E542R mutant, substrate ferricenium ion (D-glucose concentration constant, 100 mM), standard chromogenic ABTS assay (azino-bis-(3-ethylbenzthiazolin-6-sulfonic acid), horse-radish peroxidase, measuring absorbtion at 420 nm), pH 6.5, 30°C); Trametes ochracea [Spadiut 2009b]
- 0.328 mM for ferricenium ion (mutant enzyme L537G/E542K, at pH 6.5 and 30°C); Trametes ochracea [Spadiut 2009b]

References:
[Artolozaga 1997] Artolozaga, M.J.; Kubatova, E.; Volc, J.; Kalisz, H.M. Pyranose 2-oxidase from Phanerochaete chrysosporium - further biochemical characterization (1997), Appl. Microbiol. Biotechnol., 47, 508-514.
[Leitner 2001] Leitner, C.; Volc, J.; Haltrich, D. Purification and characterization of pyranose oxidase from the white rot fungus Trametes multicolor (2001), Appl. Environ. Microbiol., 67, 3636-3644.
[Hallberg 2004] Hallberg, B.M.; Leitner, C.; Haltrich, D.; Divne, C. Crystal structure of the 270 kDa homotetrameric lignin-degrading enzyme pyranose 2-oxidase (2004), J. Mol. Biol., 341, 781-796.
[Tasca 2007] Tasca, F.; Timur, S.; Ludwig, R.; Haltrich, D.; Volc, J.; Antiochia, R.; Gorton, L. Amperometric biosensors for detection of sugars based on the electrical wiring of different pyranose oxidases and pyranose dehydrogenases with osmium redox polymer on graphite electrodes (2007), Electroanalysis, 19, 294-302.
[Sukyai 2008] Sukyai, P.; Rezic, T.; Lorenz, C.; Mueangtoom, K.; Lorenz, W.; Haltrich, D.; Ludwig, R. Comparing soluble and co-immobilized catalysts for 2-ketoaldose production by pyranose 2-oxidase and auxiliary enzymes (2008), J. Biotechnol., 135, 281-290.
[Rungsrisuriyachai 2009] Rungsrisuriyachai, K.; Gadda, G. A pH switch affects the steady-state kinetic mechanism of pyranose 2-oxidase from Trametes ochracea (2009), Arch. Biochem. Biophys., 483, 10-15.
[Prongjit 2009] Prongjit, M.; Sucharitakul, J.; Wongnate, T.; Haltrich, D.; Chaiyen, P. Kinetic mechanism of pyranose 2-oxidase from trametes multicolor (2009), Biochemistry, 48, 4170-4180.
[Spadiut 2009a] Spadiut, O.; Radakovits, K.; Pisanelli, I.; Salaheddin, C.; Yamabhai, M.; Tan, T.C.; Divne, C.; Haltrich, D. A thermostable triple mutant of pyranose 2-oxidase from Trametes multicolor with improved properties for biotechnological applications (2009), Biotechnol. J., 4, 525-534.
[Salaheddin 2009] Salaheddin, C.; Spadiut, O.; Ludwig, R.; Tan, T.C.; Divne, C.; Haltrich, D.; Peterbauer, C. Probing active-site residues of pyranose 2-oxidase from Trametes multicolor by semi-rational protein design (2009), Biotechnol. J., 4, 535-543.
[Spadiut 2009b] Spadiut, O.; Leitner, C.; Salaheddin, C.; Varga, B.; Vertessy, B.G.; Tan, T.C.; Divne, C.; Haltrich, D. Improving thermostability and catalytic activity of pyranose 2-oxidase from Trametes multicolor by rational and semi-rational design (2009), FEBS J., 276, 776-792.
[Spadiut 2009c] Spadiut, O.; Pisanelli, I.; Maischberger, T.; Peterbauer, C.; Gorton, L.; Chaiyen, P.; Haltrich, D. Engineering of pyranose 2-oxidase: improvement for biofuel cell and food applications through semi-rational protein design (2009), J. Biotechnol., 139, 250-257.
[Pisanelli 2009] Pisanelli, I.; Kujawa, M.; Spadiut, O.; Kittl, R.; Halada, P.; Volc, J.; Mozuch, M.D.; Kersten, P.; Haltrich, D.; Peterbauer, C. Pyranose 2-oxidase from Phanerochaete chrysosporium--expression in E. coli and biochemical characterization (2009), J. Biotechnol., 142, 97-106.
[Spadiut 2010a] Spadiut, O.; Tan, T.C.; Pisanelli, I.; Haltrich, D.; Divne, C. Importance of the gating segment in the substrate-recognition loop of pyranose 2-oxidase (2010), FEBS J., 277, 2892-2909.
[Pitsawong 2010] Pitsawong, W.; Sucharitakul, J.; Prongjit, M.; Tan, T.C.; Spadiut, O.; Haltrich, D.; Divne, C.; Chaiyen, P. A conserved active-site threonine is important for both sugar and flavin oxidations of pyranose 2-oxidase (2010), J. Biol. Chem., 285, 9697-9705.
[Salaheddin 2010] Salaheddin, C.; Takakura, Y.; Tsunashima, M.; Stranzinger, B.; Spadiut, O.; Yamabhai, M.; Peterbauer, C.K.; Haltrich, D. Characterisation of recombinant pyranose oxidase from the cultivated mycorrhizal basidiomycete Lyophyllum shimeji (hon-shimeji) (2010), Microb. Cell Fact., 9, 57.
[Pisanelli 2012] Pisanelli, I.; Wuehrer, P.; Reyes-Dominguez, Y.; Spadiut, O.; Haltrich, D.; Peterbauer, C. Heterologous expression and biochemical characterization of novel pyranose 2-oxidases from the ascomycetes Aspergillus nidulans and Aspergillus oryzae (2012), Appl. Microbiol. Biotechnol., 93, 1157-1166.
[Prongjit 2013] Prongjit, M.; Sucharitakul, J.; Palfey, B.A.; Chaiyen, P. Oxidation mode of pyranose 2-oxidase is controlled by pH (2013), Biochemistry, 52, 1437-1445.
[Wongnate 2013] Wongnate, T.; Chaiyen, P. The substrate oxidation mechanism of pyranose 2-oxidase and other related enzymes in the glucose-methanol-choline superfamily (2013), FEBS J., 280, 3009-3027.
[Decamps 2012] Decamps, K.; Joye, I.; Haltrich, D.; Nicolas, J.; Courtin, C.; Delcour, J. Biochemical characteristics of Trametes multicolor pyranose oxidase and Aspergillus niger glucose oxidase and implications for their functionality in wheat flour dough (2012), Food Chem., 131, 1485-1492.
[Brugger 2014] Brugger, D.; Krondorfer, I.; Shelswell, C.; Huber-Dittes, B.; Haltrich, D.; Peterbauer, C.K. Engineering pyranose 2-oxidase for modified oxygen reactivity (2014), PLoS ONE, 9, e109242.
[Mendesa 2016] Mendesa, S.; Banhaa, C.; Madeiraa, J.; Santosa, M.; Mirandaa, V.; Manzanerab, M.; Venturaa, M.R.; van Berkel,W.J.H.; Martinsa, L.O. Characterization of a bacterial pyranose 2-oxidase from Arthrobactersiccitolerans (2016), J. Mol. Catal. B, 133, s34-S43.